SPDL1 (coiled-coil domain containing 99)
Signalling relations curated in SPIKE. Organism: Homo sapiens.

- Upstream: ATM regulates (effect not stated) SPDL1 by phosphorylation [Matsuoka 2007, PMID 17525332]
- Interacts with: GPS2 (Y2H) [PMID 16169070, 17145710]; CEP126 (Y2H) [PMID 16169070, 17145710]